# Respiratory chain complex I (intermediate VII/650kD), mitochondrial

Organism: Homo sapiens

## Subunits
NADH-ubiquinone oxidoreductase chain 1 (MT-ND1, UniProt P03886), EC 1.6.5.3. Core subunit of the mitochondrial membrane respiratory chain NADH dehydrogenase (Complex I) that is believed to belong to the minimal assembly required for catalysis. Complex I functions in the transfer of electrons from NADH to the respiratory chain. The immediate electron acceptor for the enzyme is believed to be ubiquinone (By similarity).
NADH dehydrogenase [ubiquinone] 1 alpha subcomplex subunit 2 (NDUFA2, UniProt O43678). Accessory subunit of the mitochondrial membrane respiratory chain NADH dehydrogenase (Complex I), that is believed not to be involved in catalysis. Complex I functions in the transfer of electrons from NADH to the respiratory chain. The immediate electron acceptor for the enzyme is believed to be ubiquinone
NADH dehydrogenase [ubiquinone] 1 alpha subcomplex subunit 6 (NDUFA6, UniProt P56556). Accessory subunit of the mitochondrial membrane respiratory chain NADH dehydrogenase (Complex I), that is believed to be not involved in catalysis. Complex I functions in the transfer of electrons from NADH to the respiratory chain. The immediate electron acceptor for the enzyme is believed to be ubiquinone
NADH dehydrogenase [ubiquinone] 1 alpha subcomplex subunit 9, mitochondrial (NDUFA9, UniProt Q16795). Accessory subunit of the mitochondrial membrane respiratory chain NADH dehydrogenase (Complex I), that is believed not to be involved in catalysis. Complex I functions in the transfer of electrons from NADH to the respiratory chain. The immediate electron acceptor for the enzyme is believed to be ubiquinone
NADH dehydrogenase [ubiquinone] iron-sulfur protein 2, mitochondrial (NDUFS2, UniProt O75306), EC 1.6.5.3; 1.6.99.3. Core subunit of the mitochondrial membrane respiratory chain NADH dehydrogenase (Complex I) that is believed to belong to the minimal assembly required for catalysis. Complex I functions in the transfer of electrons from NADH to the respiratory chain. The immediate electron acceptor for the enzyme is believed to be ubiquinone (By similarity).
NADH dehydrogenase [ubiquinone] iron-sulfur protein 3, mitochondrial (NDUFS3, UniProt O75489), EC 1.6.5.3; 1.6.99.3. Core subunit of the mitochondrial membrane respiratory chain NADH dehydrogenase (Complex I) that is believed to belong to the minimal assembly required for catalysis. Complex I functions in the transfer of electrons from NADH to the respiratory chain. The immediate electron acceptor for the enzyme is believed to be ubiquinone (By similarity).
NADH dehydrogenase [ubiquinone] iron-sulfur protein 4, mitochondrial (NDUFS4, UniProt O43181). Accessory subunit of the mitochondrial membrane respiratory chain NADH dehydrogenase (Complex I), that is believed not to be involved in catalysis. Complex I functions in the transfer of electrons from NADH to the respiratory chain. The immediate electron acceptor for the enzyme is believed to be ubiquinone
NADH dehydrogenase [ubiquinone] iron-sulfur protein 5 (NDUFS5, UniProt O43920). Accessory subunit of the mitochondrial membrane respiratory chain NADH dehydrogenase (Complex I), that is believed not to be involved in catalysis. Complex I functions in the transfer of electrons from NADH to the respiratory chain. The immediate electron acceptor for the enzyme is believed to be ubiquinone
NADH dehydrogenase [ubiquinone] iron-sulfur protein 7, mitochondrial (NDUFS7, UniProt O75251), EC 1.6.5.3; 1.6.99.3. Core subunit of the mitochondrial membrane respiratory chain NADH dehydrogenase (Complex I) that is believed to belong to the minimal assembly required for catalysis. Complex I functions in the transfer of electrons from NADH to the respiratory chain. The immediate electron acceptor for the enzyme is believed to be ubiquinone (By similarity).
NADH dehydrogenase [ubiquinone] flavoprotein 2, mitochondrial (NDUFV2, UniProt P19404), EC 1.6.5.3; 1.6.99.3. Core subunit of the mitochondrial membrane respiratory chain NADH dehydrogenase (Complex I) that is believed to belong to the minimal assembly required for catalysis. Complex I functions in the transfer of electrons from NADH to the respiratory chain. The immediate electron acceptor for the enzyme is believed to be ubiquinone (By similarity).